MNXR187054: reaction in the MetaNetX namespace

Reaction: 2 NADP(+) + Octanoyl-ACP + H2O = 3-oxooctanoyl-acp + 2 NADPH
Not balanced or not checked.
Compounds:
- NADP(+) (MNXM5; chebi:58349), C21H25N7O17P3, charge -3, SMILES NC(=O)C1=CC=C[N+]([C@@H]2O[C@H](COP(=O)([O-])OP(=O)([O-])OC[C@H]3O[C@@H](N4C=NC5=C4N=CN=C5N)[C@H](OP(=O)([O-])[O-])[C@@H]3O)[C@@H](O)[C@H]2O)=C1
- Octanoyl-ACP (MNXM728540; seedM:cpd11470)
- H2O (WATER; mnx:WATER), H2O, charge 0, SMILES [H]O[H]
- 3-oxooctanoyl-acp (MNXM728611; seedM:cpd11490)
- NADPH (MNXM738702; chebi:57783), C21H26N7O17P3, charge -4, SMILES NC(=O)C1=CN([C@@H]2O[C@H](COP(=O)([O-])OP(=O)([O-])OC[C@H]3O[C@@H](N4C=NC5=C4N=CN=C5N)[C@H](OP(=O)([O-])[O-])[C@@H]3O)[C@@H](O)[C@H]2O)C=CC1

The same reaction in each source database:
- ModelSEED rxn46758: 2 NADPH + 2 H+ + 3-oxooctanoyl-acp = H2O + 2 NADP + Octanoyl-ACP
